Candidate Homo sapiens genes, from OCR of the figure and alias matching: MET

Caption: General schema of sugar signaling in carotenoid synthesis. Several evidences highlight the relationship between sugar content and carotenogenesis (; ). While sucrose appears to be involved chromoplast differentiation (; ), the molecular cascade remains unknown. Modulation of ClPHT4;2 expression through bZIP TF, which in turn are regulated by sugars and ABA, has been described to be involved in carotenoid accumulation during domesticated watermelon ripening (). While sugar catabolism can fuel carotenoid biosynthetic pathway by providing precursor building blocks through glycolysis, a regulating role over the pathway seems to exist, as demonstrated by the effect upon phytoene synthase (PSY) expression (). In addition, sugar effect on carotenoid synthesis may also impact its crosstalk with ABA, as carotenoid turnover yields apocarotenoids, which serve as ABA precursors.
Paper: Sugar Signaling During Fruit Ripening. Sara Durán-Soria, et al. Front Plant Sci. 2020;11:564917. PMC7485278, F3
Pathway figure: General schema of sugar signaling in carotenoid synthesis
